Possible Homo sapiens genes, matched automatically to the figure's text: XCL1, EGR2, IFNG, SLC7A5, SYK, ZAP70, CFP

Caption: Narni-Mancinelli et al. showed that CFP is a self-derived ligand for natural cytotoxicity receptor NKp46. CFP-coated plates activated an alternative signaling pathway, which did not induce degranulation but rather the secretion of chemokine Xcl1. These data suggest that microbes opsonized with CFP stimulate NK cells to release Xcl1, which induces an antibacterial response (left image). These authors also showed that NKp46 was required for the control of Neisseria meningitidis infection in vivo. In a traditional scenario, NKp46 binding to target cells triggers a cytotoxic response through the phosphorylation of its associated ITAM-bearing signal adapter proteins CD3ζ and FcεRIγ (right image). A kinase of the Src family phosphorylates ITAMs, which recruit tyrosine kinases Syk and ZAP70. Reorganization of the cytoskeleton and Ca2+-dependent degranulation results in the polarized release of lytic granule content. Reflecting the lack of an identified non-pathogen-derived NKp46 ligand on infected cells or tumor cells, the activation of NK cells by NKp46 has primarily been studied using antibodies to either crosslink NKp46 (right image) or block NKp46-dependent target-cell killing. Selected genes either upregulated (Up) or downregulated (Down) after stimulation with CFP (left image) or anti-NKp46 antibody (right image) are listed. CFP, complement factor P; ITAM, immunoreceptor tyrosine-based activation motif; NK, natural killer.
Paper: Complement factor P: promoting the antibacterial activity of natural killer cells. Xiaoxuan Zhuang, et al. Cell Mol Immunol. 2017 Oct;14(10):797-799. PMC5649110, F1
Pathway figure: Narni-Mancinelli et al
